# ISW1 regulon

Organism: Saccharomyces cerevisiae S288c
Source: YEASTRACT+
Targets: 433 genes: 0 with DNA binding evidence, 433 with expression evidence, 0 with both
Sign: positive means that the factor raises the gene's expression

Microarray analysis - WT vs TF Deletion (indirect evidence; Reimand 2010, PMID 20385592). Strain BY4741; S288C; R1158. Condition: Standard YPD conditions Dataset ewxtracted from The Longhorn Array Database (LAD). Transcription factor gene deletion. Genes positively regulated (247):
SEO1, PHO3, VID24, TEF2, ADH5, PEX32, GDT1, TAF5, LDH1, KTR3, ISW1, RRT2, TSC10, SSH1, HMLALPHA1, YCL065W, APA1, FUS1, LEU2, NFS1, PGK1, YCR013C, MATALPHA1, YCR041W, YIH1,
SOL2, ABP1, KIN82, CDC50, COS7, THI13, HBT1, RRI1, YDL211C, NUS1, PHO2, RPL4B, KCS1, SED1, TMS1, SWF1, RPA14, NUP42, YDR199W, MSC2, MET32, BNA7, NPL3, PPM1, PHO8,
SAM2, CAB1, YDR541C, GLY1, AFG3, CHO1, FCY2, GET2, OXA1, PDA1, SAD1, YFR006W, FAR7, CDC26, DUG1, YFR056C, IRC7, COS12, HAP2, SDT1, YGL199C, SRM1, MF(ALPHA)2, YGL039W, RPN14,
RME1, TWF1, CTT1, TEL2, CBF2, TDH3, YHB1, ENO1, YGR269W, SCW4, BGL2, MAL13, YHL008C, SPO13, THR1, SLT2, SSZ1, TRM5, LAM4, STE12, YHR112C, DMA1, EPT1, ECM14, CHS7,
DSE2, ENO2, GPI16, ERG9, YHR214W, YHR214W-A, PHO12, IMD2, RRD1, PRM5, POR2, GPP1, MET30, DAL7, LYS1, YJL206C, MNN11, TOH1, CIS3, SFH5, YAK1, LCB3, RPE1, SAG1, TDH2,
YJR020W, ABM1, STE24, BAT2, SDS22, STE3, YKL177W, YKL162C-A, YKL147C, AVT3, CTK1, RMA1, APN1, TEF4, IXR1, SWD2, URB1, LAC1, YKR012C, PRY2, UTH1, UIP5, PTR2, DPS1, PSR1,
AFB1, YLR041W, NFG1, ERG3, MEF1, GAA1, ALT1, YLR161W, DPH5, SAM1, YLR302C, MET17, MID2, YLR339C, RPP0, YLR374C, CSR1, IMD3, MRPL4, GAB1, DAT1, CTK3, IMD4, ARA2, YMR099C,
FMP42, YMR253C, DSK2, ADH2, ELP6, KRE1, TOS6, CWC25, FMP41, INN1, NIS1, YNL058C, YNL057W, LAP2, BCL1, CRZ1, PUB1, MVD1, AGA1, LYS9, HOL1, MCH4, ADH1, TOS7, PFA4,
ALG8, LPX1, TUF1, MCT1, WTM2, SRL1, YOR248W, MCH5, PMT3, MRS2, PYK2, MEK1, FEX1, ERR1, ERR2, MF(ALPHA)1, SVS1, RLM1, GPI2, HTC1, TIM50, PHO85, SMK1, YPR059C, GRS2,
YPR096C, CYC3, FUN26, TPD3, SYN8, CYS3, MDM10, YAR064W, YAR068W, PHO11, SFT2, KIP1, HEK2, IPP1, CDS1, RPL4A, TIP1, TDH1, LYS20, YGR109W-A, LYS21, YIL082W

Microarray analysis - WT vs TF Deletion (indirect evidence; Reimand 2010, PMID 20385592). Strain BY4741; S288C; R1158. Condition: Standard YPD conditions Dataset ewxtracted from The Longhorn Array Database (LAD). Transcription factor gene deletion. Genes negatively regulated (186):
YBR116C, DUT1, RIB5, MRPL37, SPB1, BUD3, HMRA1, YCR097W-A, SHS1, RPL35A, RPL41A, RPL35B, RPL41B, RPP1A, RPL31A, RPS29B, EMC10, HTB1, TIM11, CNL1, LSM6, MUS81, MFA1, RPL37B, MNN1,
SBH2, HMF1, RPS26B, STE2, BUD27, HSP12, SEC4, RPL29, AGA2, RPL24A, JAC1, LEU1, ACB1, SPT4, YGR114C, RPS23A, RPL24B, YGR164W, TRX2, PXR1, MAL11, TIM10, RPL27A, RPS27B, CUP1-1,
NOP10, RPL42B, RPC10, BAT1, IMA3, EMC5, SNL1, BAR1, URM1, MSL1, BNA1, TIM8, YJR146W, THI11, HXT16, URA1, STE6, ELF1, RPS27A, OAC1, YKL053W, AIM26, FMP46, TRX1, EMA19,
FCF2, OSW2, LCL2, DCN1, GID11, IDP2, RPL37A, TOP3, TMA7, RPS30A, RPS25B, GAS2, RPS29A, DUS4, CTR3, YLR416C, URA4, RPN13, RIF2, ZDS2, PML39, ATP18, CFF1, SPC2, MRPL39,
UBC7, MSS1, EIS1, IOC4, YMR052C-A, TVP18, SDD2, YMR090W, CTF13, MED11, CIN4, YMR158C-A, RPL36A, RPS10B, FUS2, TIF11, SNZ2, ATX1, SUI1, ATG4, YNL195C, RPL42A, CUZ1, YNL150W, PGA2,
LSM7, YNL146W, TOM7, HHF2, SPO1, RSM19, PUL3, YNR068C, HXT17, IMA2, NOP8, RIB4, RPL25, MDH2, ZEO1, SPO21, ATG34, ATP19, TOP1, DNL4, TSR3, HSP10, TOM6, RPS30B, TOA1,
RPB10, YOR225W, ISU2, RPL33B, TMA16, RBL2, YOR277C, RDL1, RPS10A, SNC2, UBC11, YOR345C, GDH1, YOR389W, ATP15, RTC6, OYE3, DAP1, NOP53, YPL142C, YPL044C, NOP4, RPL43A, YPR044C, YPR090W,
YAL045C, YAR053W, BNA4, SCS22, YBL062W, HHF1, ZTA1, REG2, HXT12, YER087C-A, YLL047W

Systematic name: YBR245C
Product: chromatin-remodeling ATPase ISW1
